Pathway figure: Major Regulatory Networks Governing the Floral Transition.(A) Environmental and endogenous floral promoting signals stimulate increasing expression of the floral pathway integrator genes FT and LFY
Paper: Interlocking Feedback Loops Govern the Dynamic Behavior of the Floral Transition in Arabidopsis. Katja E. Jaeger, et al. Plant Cell. 2013 Mar;25(3):820-833. PMC3634691, F1
Possible Homo sapiens genes, matched automatically to the figure's text: JUN, FOS, FOSL2, OTOR, FOSB, JUNB, FOSL1, JUND

Caption: Major Regulatory Networks Governing the Floral Transition.(A) Environmental and endogenous floral promoting signals stimulate increasing expression of the floral pathway integrator genes FT and LFY. Rising levels of FT and LFY proteins stimulate the expression of floral meristem identity genes, such as AP1, leading to the specification of flowers.(B) Regulatory interactions in the core network, including activities verified experimentally in this work. FDP acts redundantly with FD to activate flowering. LFY directly binds the FD promoter, accounting for the increase in FD expression upon the floral transition. The TFL1 floral repressive signal is mediated by FD.(C) A network of five regulatory hubs captures the major properties of the floral transition. Hubs are denoted by underlining, and reflect the likely activity of multiple genes in the plant. For example, the FT hub encompasses the activity of at least FT and TSF, the FD hub FD and FDP, while AP1 includes the biological activity of AP1, CAULIFLOWER, and FRUITFULL.
